Pathway figure: Signaling network of MST1 and MST2 kinase
Paper: Mammalian Sterile20-like Kinases: Signalings and Roles in Central Nervous System. Sheng Chen, et al. Aging Dis. 2018 Jun;9(3):537-552. PMC5988607, Figure 1
Possible Homo sapiens genes, matched automatically to the figure's text: MOB1A, MOB1B, LATS1, LATS2, FOXO3

Caption: Signaling network of MST1 and MST2 kinase. The signaling pathways of MST1/2 mainly include MST1/2-YAP/TAZ signaling pathway and MST1/2-FOXO signaling pathway. MST1/2 phosphorylates the downstream Lats1/2 and subsequently inhibits the transcriptional function of intranuclear YAP/TAZ, avoiding the excessive cell proliferation and organ overgrowth. The MST1/2 can also mediate this signaling pathway by suppressing GABA function. The MST1/2-FOXO signaling pathway mainly regulates the apoptosis process. MST1/2 phosphorylates AKT and subsequently disrupts its function of interaction between FOXO3 with 14-3-3 proteins. This indirectly promotes apoptosis process. In addition, Mst1 promotes the proapoptotic mediator NOXA transcription via the assistance of FOXO1. The MST1-induced JNK activation can also promote apoptosis. Several interacting partners such as RASSF members, DAP4, acinus and Raf-1 also combine with the MST1/2 and perform different biological functions.
